Reaction: UDP (MNXM1102128) + lipidA-HP (MNXM727332) = LipidX HP (MNXM12123) + U2ga HP (MNXM13202)
Not balanced or not checked.
Compounds:
- UDP (MNXM1102128; chebi:58223), C9H11N2O12P2, charge -3, SMILES O=C1C=CN([C@@H]2O[C@H](COP(=O)([O-])OP(=O)([O-])[O-])[C@@H](O)[C@H]2O)C(=O)N1
- lipidA-HP (MNXM727332; seedM:cpd16109)
- LipidX HP (MNXM12123; biggM:lipidX_HP)
- U2ga HP (MNXM13202; biggM:u2ga_HP)

The same reaction in each source database:
- ModelSEED: lipidX-HP + u2ga-HP = UDP + 2 H+ + lipidA-HP

Names: LPADSS_HP; lipidA-HPdisaccaridesynthase

Source identifiers: ModelSEED rxn10905
MetaNetX MNXR145459
